Olfr1115 (MGI:MGI:3030949)
Organism: Mus musculus
Type: Gene Ontology causal activity model

Annotated activities:
- Or10ag53 acts causally upstream of or within G protein-coupled receptor signaling pathway [sequence alignment: PMID 14611657]
- Or10ag53 acts causally upstream of or within sensory perception of smell [sequence alignment: PMID 14611657]
- Or10ag53 has olfactory receptor activity [sequence alignment: PMID 14611657]
Other statements:
- Or10ag53 (located in membrane) [sequence alignment: PMID 14611657]